Published model iMO1056: Cysteine Metabolism
Organism: Pseudomonas aeruginosa PAO1
7 reactions and 12 genes.
The model file names no subsystems; reactions are grouped by the subsystem or pathway that their identifiers have in BiGG, VMH, KEGG or MetaCyc, so a group may be only a fragment of its pathway.

- ATP + GTP + H2O + Sulfate => Adenosine 5'-phosphosulfate + GDP + Phosphate + Diphosphate in the cytosol. sulfate adenylyltransferase (EC 2.7.7.4), encoded by cysD [PA4443] and cysN [PA4442].
- Adenosine 5'-phosphosulfate + ATP => ADP + H+ + 3'-Phosphoadenylyl sulfate in the cytosol. adenylyl-sulfate kinase (EC 2.7.1.25), encoded by cysC [PA1393].
- 3'-Phosphoadenylyl sulfate + Reduced thioredoxin => 2 H+ + Adenosine 3',5'-bisphosphate + Sulfite + Oxidized thioredoxin in the cytosol. phosphoadenylyl-sulfate reductase (thioredoxin) (EC 1.8.4.8), encoded by cysH [PA1756].
- H2O + Adenosine 3',5'-bisphosphate => AMP + Phosphate in the cytosol. 3',5'-bisphosphate nucleotidase (EC 3.1.3.7, 3.1.3.97), encoded by cysQ [PA5175].
- 3 H2O + Hydrogen sulfide + 3 NADP+ <=> 4 H+ + 3 NADPH + Sulfite in the cytosol. sulfite reductase (NADPH2) (EC 1.8.1.2), encoded by cysI [PA1838] or (PA2906 or PA4130).
- Acetyl-CoA + L-Serine <=> O-Acetyl-L-serine + CoA in the cytosol. serine O-acetyltransferase (EC 2.3.1.30), encoded by cysE [PA3816].
- O-Acetyl-L-serine + Hydrogen sulfide => Acetate + L-Cysteine in the cytosol. cysteine synthase (EC 2.5.1.47, 2.5.1.65), encoded by PA2104 or cysK [PA2709] or cysM [PA0932].

Genes: cysC, cysQ, PA2104, cysK, cysM, cysH, cysD, cysN, cysE, cysI, PA2906, PA4130